Insights into key steps of peptidoglycan biosynthesis from native MS
Peptidoglycan biosynthesis is driven by lipid transfer along enzyme-substrate affinity gradients. Abraham O. Oluwole, et al. Nat Commun. 2022;13:2278. PMC9046198, F6

MraY exists in a monomer-dimer equilibrium with dimerisation favoured in the presence of endogenous C55-P and lipid I. MraY binds lipid substrates to stabilise its dimeric state. Synthesis of lipid I via MraY can be effected in vitro from C55-P and UDP-MurNAc-pentapeptide, and a change in mass confirms that endogenous lipid I was displaced by its biosynthetic counterpart. Tunicamycin binds to MraY and inhibits lipid I formation. MurG binds to lipid I with a higher affinity than MraY, to drive the passage of lipid I along the pathway, and forms lipid II in the presence of UDP-GlcNAc. The flippase MurJ then outcompetes MurG and MraY to bind lipid II, forming the binary 1:1 complex. Lipid II is flipped into the periplasm where its polar disaccharide peptide head is incorporated into the peptidoglycan polymer.
